Curated chemical-gene interactions, Comparative Toxicogenomics Database (part 31 of 31)
Organism: Homo sapiens

- the compound inhibits the reaction [SLC22A8 protein affects the transport of estrone sulfate] (PMID 11306713)
- SLC22A9 protein results in increased uptake of the compound (PMID 12388633)
- the compound inhibits the reaction [SLC23A2 protein results in increased uptake of Ascorbic Acid] (PMID 17092984)
- the compound inhibits the reaction [SLC5A5 protein results in increased uptake of Iodine] (PMID 27979590)
- the compound promotes the reaction [SLCO2A1 protein results in increased transport of Dinoprostone] (PMID 19843975)
- the compound inhibits the reaction [Arachidonic Acid results in increased expression of SOD2 mRNA] (PMID 12031898)
- the compound inhibits the reaction [Arachidonic Acid results in increased expression of SOD2 protein] (PMID 12031898)
- the compound results in decreased expression of and results in decreased phosphorylation of STAT1 protein (PMID 16572323)
- Quercetin inhibits the reaction [the compound affects the localization of TJP1 protein] (PMID 23668856)
- Quercetin inhibits the reaction [the compound results in decreased expression of TJP1 mRNA] (PMID 23668856)
- Dinoprostone inhibits the reaction [the compound inhibits the reaction [Roflumilast inhibits the reaction [Lipopolysaccharides results in increased secretion of TNF protein]]] (PMID 21913898)
- the compound affects the reaction [Mustard Gas results in increased secretion of TNF protein] (PMID 31048000)
- [the compound co-treated with juglone] results in decreased expression of TNF mRNA (PMID 31916655)
- [the compound co-treated with juglone] results in decreased expression of TNF protein (PMID 31916655)
- the compound inhibits the reaction [Roflumilast inhibits the reaction [Lipopolysaccharides results in increased secretion of TNF protein]] (PMID 21913898)
- the compound inhibits the reaction [TNF protein results in increased abundance of Dinoprostone] (PMID 1993070)
- the compound inhibits the reaction [TNF protein results in increased expression of TNFRSF21 protein] (PMID 11753679)
- the compound promotes the reaction [Lipopolysaccharides results in increased secretion of TNF protein] (PMID 10772282, 15379866)
- [the compound co-treated with isoeugenol] results in increased expression of TRIM16 mRNA (PMID 21284934)
- TXN protein inhibits the reaction [the compound results in increased abundance of Reactive Oxygen Species] (PMID 17654042)
- UGT1A1 protein results in increased glucuronidation of the compound (PMID 15843492)
- UGT1A10 protein results in increased glucuronidation of the compound (PMID 15117964, 22265884)
- UGT1A3 protein results in increased glucuronidation of the compound (PMID 15117964, 15843492)
- UGT1A4 protein results in increased glucuronidation of the compound (PMID 15843492)
- the compound inhibits the reaction [UGT1A6 protein results in increased glucuronidation of 1-naphthol] (PMID 22265884)
- UGT1A7 protein results in increased glucuronidation of the compound (PMID 15117964, 15843492)
- UGT1A8 protein results in increased glucuronidation of the compound (PMID 15117964, 15843492)
- UGT1A9 protein results in increased glucuronidation of the compound (PMID 15843492)
- UGT2A1 protein results in increased glucuronidation of the compound (PMID 22265884)
- the compound inhibits the reaction [UGT2B7 protein results in increased chemical synthesis of aldosterone 18-glucuronide] (PMID 19740398)
- the compound inhibits the reaction [UGT2B7 protein results in increased glucuronidation of Aldosterone] (PMID 19740398)
- UGT2B7 protein alternative form results in increased glucuronidation of the compound (PMID 8423545)
- UGT2B7 protein results in increased glucuronidation of the compound (PMID 15843492, 22265884, 8517101)
- methyl arachidonylfluorophosphonate inhibits the reaction [the compound results in increased activity of XDH protein] (PMID 19470405)

Effects on cell and tissue processes:
- 2-aminoethoxydiphenyl borate inhibits the reaction [the compound results in increased activation of cysteine-type endopeptidase activity], in Caco-2 Cells (PMID 23022152)
- Dantrolene inhibits the reaction [the compound results in increased activation of cysteine-type endopeptidase activity], in Caco-2 Cells (PMID 23022152)
- the compound results in increased activation of cysteine-type endopeptidase activity, in Caco-2 Cells (PMID 23022152)
- [the compound co-treated with Dexamethasone co-treated with INS protein] results in increased adipose tissue development, in Bone Marrow Cells, Mesenchymal Stem Cells, Cells, Cultured (PMID 20206132)
- [the compound co-treated with juglone] results in increased apoptotic body, in HT29 Cells (PMID 31916655)
- the compound results in increased apoptotic body, in HT29 Cells (PMID 31916655)
- 2-aminoethoxydiphenyl borate inhibits the reaction [the compound results in increased apoptotic process], in Caco-2 Cells (PMID 23022152)
- Arsenic Trioxide inhibits the reaction [the compound results in increased apoptotic process], in Lung, Cell Line, Tumor (PMID 24312908)
- bisphenol A diglycidyl ether promotes the reaction [the compound results in increased apoptotic process], in HCT116 Cells (PMID 11879183)
- bisphenol A diglycidyl ether promotes the reaction [the compound results in increased apoptotic process], in Jurkat Cells (PMID 11879183)
- Dantrolene inhibits the reaction [the compound results in increased apoptotic process], in Caco-2 Cells (PMID 23022152)
- the compound inhibits the reaction [Arsenic Trioxide results in increased apoptotic process], in Lung, Cell Line, Tumor (PMID 24312908)
- the compound inhibits the reaction [Cycloheximide results in increased apoptotic process], in Amnion, Epithelium, Cells, Cultured (PMID 10554762)
- the compound inhibits the reaction [Dactinomycin results in increased apoptotic process], in Amnion, Epithelium, Cells, Cultured (PMID 10554762)
- the compound inhibits the reaction [gastrin 17 results in decreased apoptotic process], in Esophagus, Cell Line, Tumor (PMID 19153190)
- the compound inhibits the reaction [Staurosporine results in increased apoptotic process], in Amnion, Epithelium, Cells, Cultured (PMID 10554762)
- the compound promotes the reaction [TNF protein results in increased apoptotic process], in HL-60 Cells (PMID 11470254)
- [the compound results in decreased activity of Superoxides] inhibits the reaction [Nitric Oxide results in increased apoptotic process], in Megakaryocytes, Cell Line (PMID 10828028)
- the compound results in increased apoptotic process, in Stomach, Cell Line, Tumor (PMID 11532860)
- the compound results in increased apoptotic process, in Cell Line, Tumor (PMID 15482327)
- the compound results in increased apoptotic process, in Colon, Cell Line, Tumor (PMID 19148790)
- the compound results in increased apoptotic process, in HT29 Cells (PMID 31916655, 9192825)
- the compound results in increased apoptotic process, in HCT116 Cells (PMID 11879183)
- the compound results in increased apoptotic process, in Jurkat Cells (PMID 11879183)
- the compound results in increased apoptotic process, in Caco-2 Cells (PMID 23022152)
- the compound results in increased apoptotic process, in Lung, Cell Line, Tumor (PMID 24312908)
- Quercetin inhibits the reaction [the compound results in increased apoptotic process], in Caco-2 Cells (PMID 23022152)
- the compound affects ATP metabolic process, in Liver, Cell Line, Tumor (PMID 32535746)
- [the compound affects ATP metabolic process] which results in decreased abundance of Adenosine Triphosphate, in Liver, Cell Line, Tumor (PMID 32535746)
- the compound promotes the reaction [Cisplatin results in decreased cell aggregation], in Bronchi, Neuroendocrine Cells, Cell Line, Tumor, Spheroids, Cellular (PMID 33785417)
- the compound results in decreased cell aggregation, in Bronchi, Neuroendocrine Cells, Cell Line, Tumor, Spheroids, Cellular (PMID 33785417)
- the compound results in decreased cell chemotaxis, in Monocytes (PMID 6853143)
- the compound results in increased cell chemotaxis, in Foreskin, Fibroblasts, Cells, Cultured (PMID 1511864)
- the compound affects cell cycle, in Pancreas, Cell Line, Tumor (PMID 11504793)
- the compound results in decreased cell cycle, in Coronary Vessels, Endothelial Cells, Cells, Cultured (PMID 12535653)
- the compound affects the reaction [CAV1 protein affects cell death], in Liver, Cell Line, Tumor (PMID 2364169)
- the compound inhibits the reaction [Thapsigargin results in increased cell death], in Neurons, Cell Line, Tumor (PMID 16388830)
- the compound inhibits the reaction [Tunicamycin results in increased cell death], in Neurons, Cell Line, Tumor (PMID 16388830)
- the compound results in increased cell death, in Liver, Cell Line, Tumor (PMID 2364169)
- the compound results in increased cell death, in Embryonic Stem Cells (PMID 24737281)
- Dinoprostone inhibits the reaction [the compound inhibits the reaction [[Tretinoin co-treated with Arsenic Trioxide] results in increased cell differentiation]], in Granulocyte Precursor Cells, Cell Line, Tumor (PMID 18354491)
- Dinoprostone inhibits the reaction [the compound results in decreased cell differentiation], in Lung (PMID 2015844)
- the compound inhibits the reaction [[Tretinoin co-treated with Arsenic Trioxide] results in increased cell differentiation], in Granulocyte Precursor Cells, Cell Line, Tumor (PMID 18354491)
- the compound inhibits the reaction [Tretinoin results in increased cell differentiation], in Granulocyte Precursor Cells, Cell Line, Tumor (PMID 18354491)
- the compound results in decreased cell differentiation, in Lung (PMID 2015844)
- 2-aminoethoxydiphenyl borate inhibits the reaction [the compound results in decreased cell population proliferation], in Caco-2 Cells (PMID 23022152)
- Arsenic Trioxide inhibits the reaction [the compound results in decreased cell population proliferation], in Lung, Cell Line, Tumor (PMID 24312908)
- Dantrolene inhibits the reaction [the compound results in decreased cell population proliferation], in Caco-2 Cells (PMID 23022152)
- Dinoprost inhibits the reaction [the compound promotes the reaction [TNF protein results in increased cell population proliferation]], in Fibroblasts, Cell Line (PMID 1993070)
- Dinoprostone inhibits the reaction [the compound promotes the reaction [TNF protein results in increased cell population proliferation]], in Fibroblasts, Cell Line (PMID 1993070)
- the compound inhibits the reaction [Arsenic Trioxide results in decreased cell population proliferation], in Lung, Cell Line, Tumor (PMID 24312908)
- the compound promotes the reaction [TNF protein results in increased cell population proliferation], in Fibroblasts, Cell Line (PMID 1993070)
- the compound results in decreased cell population proliferation, in HeLa Cells (PMID 12490308)
- the compound results in decreased cell population proliferation, in Coronary Vessels, Endothelial Cells, Cells, Cultured (PMID 12535653)
- the compound results in decreased cell population proliferation, in Stomach, Cell Line, Tumor (PMID 11532860)
- the compound results in decreased cell population proliferation, in Cell Line, Tumor (PMID 15482327)
- the compound results in decreased cell population proliferation, in Caco-2 Cells (PMID 23022152)
- the compound results in decreased cell population proliferation, in Lung, Cell Line, Tumor (PMID 24312908)
- the compound results in increased cell population proliferation, in Tongue, Cell Line, Tumor (PMID 8301609)
- the compound results in increased cell population proliferation, in B-Lymphocytes (PMID 6332851)
- Prostaglandin D2 inhibits the reaction [the compound promotes the reaction [TNF protein results in increased cell population proliferation]], in Fibroblasts, Cell Line (PMID 1993070)
- the compound results in decreased cellular metabolic process, in HT29 Cells (PMID 31916655)
- the compound results in decreased cellular metabolic process, in Liver, Cell Line, Tumor (PMID 32535746)
- the compound results in decreased cellular response to cisplatin, in Bronchi, Neuroendocrine Cells, Cell Line, Tumor, Spheroids, Cellular (PMID 33785417)
- the compound results in increased entry of bacterium into host cell, in Colon, Epithelial Cells, Cell Line, Tumor (PMID 28450277)
- NOD2 protein inhibits the reaction [the compound results in increased entry of bacterium into host cell], in Colon, Epithelial Cells, Cell Line, Tumor (PMID 28450277)
- epigallocatechin gallate inhibits the reaction [the compound results in decreased establishment of skin barrier], in Caco-2 Cells (PMID 23668856)
- the compound results in decreased establishment of skin barrier, in Caco-2 Cells (PMID 23668856)
- Quercetin inhibits the reaction [the compound results in decreased establishment of skin barrier], in Caco-2 Cells (PMID 23668856)
- Resveratrol inhibits the reaction [the compound results in decreased establishment of skin barrier], in Caco-2 Cells (PMID 23668856)
- [1-Methyl-3-isobutylxanthine co-treated with Dexamethasone co-treated with the compound co-treated with INS protein] results in increased fat cell differentiation, in Endometrium, Mesenchymal Stem Cells, Cells, Cultured (PMID 28298639)
- [[1-Methyl-3-isobutylxanthine co-treated with Dexamethasone co-treated with the compound co-treated with INS protein] results in increased fat cell differentiation] which results in increased expression of FABP4 mRNA, in Endometrium, Mesenchymal Stem Cells, Cells, Cultured (PMID 28298639)
- [[1-Methyl-3-isobutylxanthine co-treated with Dexamethasone co-treated with the compound co-treated with INS protein] results in increased fat cell differentiation] which results in increased expression of PPARG mRNA, in Endometrium, Mesenchymal Stem Cells, Cells, Cultured (PMID 28298639)
- [[1-Methyl-3-isobutylxanthine co-treated with Dexamethasone co-treated with the compound co-treated with INS protein] results in increased fat cell differentiation] which results in increased lipid droplet formation, in Endometrium, Mesenchymal Stem Cells, Cells, Cultured (PMID 28298639)
- [Dexamethasone co-treated with 1-Methyl-3-isobutylxanthine co-treated with the compound] results in increased fat cell differentiation, in Bone Marrow, Mesenchymal Stem Cells, Cells, Cultured (PMID 30738844)
- [INS protein co-treated with Dexamethasone co-treated with 1-Methyl-3-isobutylxanthine co-treated with the compound] results in increased fat cell differentiation, in Subcutaneous Fat, Cells, Cultured (PMID 28628672)
- the compound results in decreased fatty acid oxidation, in Liver, Cell Line, Tumor, Mitochondria (PMID 32535746)
- [the compound results in decreased fatty acid oxidation] which results in decreased oxidation of Palmitic Acid, in Liver, Cell Line, Tumor, Mitochondria (PMID 32535746)
- ursodoxicoltaurine inhibits the reaction [the compound results in decreased fatty acid oxidation], in Liver, Cell Line, Tumor, Mitochondria (PMID 32535746)
- the compound results in decreased hexokinase activity, in Erythrocytes (PMID 28266800)
- the compound affects histamine secretion mediated by immunoglobulin, in Bronchi (PMID 2445231)
- the compound inhibits the reaction [C5 protein results in increased histamine secretion mediated by immunoglobulin], in Leukocytes (PMID 2409022)
- the compound promotes the reaction [Calcium Ionophores results in increased histamine secretion mediated by immunoglobulin], in Leukocytes (PMID 2409022)
- the compound results in increased histamine secretion mediated by immunoglobulin, in Bronchi (PMID 3966716)
- the compound affects leukocyte chemotaxis, in Leukocytes (PMID 6845886)
- the compound affects lipid biosynthetic process, in Liver, Cell Line, Tumor (PMID 32535746)
- [the compound affects lipid biosynthetic process] which results in increased abundance of Lipids, in Liver, Cell Line, Tumor (PMID 32535746)
- [1-Methyl-3-isobutylxanthine co-treated with Dexamethasone co-treated with the compound co-treated with INS protein] results in increased lipid droplet formation, in Endometrium, Mesenchymal Stem Cells, Cells, Cultured (PMID 28298639)
- [Dexamethasone co-treated with 1-Methyl-3-isobutylxanthine co-treated with the compound] results in increased lipid droplet formation, in Bone Marrow, Mesenchymal Stem Cells, Cells, Cultured (PMID 30738844)
- [INS protein co-treated with Dexamethasone co-treated with 1-Methyl-3-isobutylxanthine co-treated with the compound] results in increased lipid droplet formation, in Subcutaneous Fat, Cells, Cultured (PMID 28628672)
- perfluorooctane sulfonic acid promotes the reaction [[Dexamethasone co-treated with 1-Methyl-3-isobutylxanthine co-treated with the compound] results in increased lipid droplet formation], in Bone Marrow, Mesenchymal Stem Cells, Cells, Cultured (PMID 30738844)
- Rosiglitazone promotes the reaction [[Dexamethasone co-treated with 1-Methyl-3-isobutylxanthine co-treated with the compound] results in increased lipid storage], in Mesenchymal Stem Cells (PMID 30382123)
- 2-aminoethoxydiphenyl borate inhibits the reaction [the compound results in increased mitochondrial calcium ion transmembrane transport], in Caco-2 Cells, Mitochondria (PMID 23022152)
- Dantrolene inhibits the reaction [the compound results in increased mitochondrial calcium ion transmembrane transport], in Caco-2 Cells, Mitochondria (PMID 23022152)
- the compound results in increased mitochondrial calcium ion transmembrane transport, in Caco-2 Cells, Mitochondria (PMID 23022152)
- the compound affects mitotic cell cycle process, in HT29 Cells (PMID 31916655)
- [juglone co-treated with the compound] affects mitotic cell cycle process, in HT29 Cells (PMID 31916655)
- the compound results in increased negative regulation of cell population proliferation, in A549 Cells (PMID 33785417)
- the compound results in increased negative regulation of cell population proliferation, in Bronchi, Neuroendocrine Cells, Cell Line, Tumor (PMID 33785417)
- the compound results in increased negative regulation of NF-kappaB transcription factor activity, in Neuroglia, Cell Line, Tumor (PMID 23872422)
- the compound results in increased negative regulation of NF-kappaB transcription factor activity, in HeLa Cells (PMID 23872422)
- the compound results in increased negative regulation of osteoclast differentiation, in Blood, Leukocytes, Mononuclear (PMID 19198759)
- the compound results in increased neutral lipid biosynthetic process, in Liver, Cell Line, Tumor (PMID 32535746)
- the compound results in increased neutral lipid biosynthetic process, in Hepatocytes, Cells, Cultured (PMID 32535746)
- ursodoxicoltaurine inhibits the reaction [the compound results in increased neutral lipid biosynthetic process], in Liver, Cell Line, Tumor (PMID 32535746)
- the compound promotes the reaction [cobaltous chloride results in increased positive regulation of apoptotic process], in Osteoblasts, Cell Line, Tumor (PMID 21882223)
- the compound promotes the reaction [Deferoxamine results in increased positive regulation of apoptotic process], in Osteoblasts, Cell Line, Tumor (PMID 21882223)
- [Hydrogen Peroxide results in increased susceptibility to the compound metabolite] which results in decreased positive regulation of ATP biosynthetic process, in HL-60 Cells (PMID 28754375)
- [Hydrogen Peroxide results in increased susceptibility to the compound metabolite] which results in increased positive regulation of cell death, in HL-60 Cells (PMID 28754375)
- [the compound metabolite results in increased susceptibility to Hydrogen Peroxide] which results in increased positive regulation of cell death, in HL-60 Cells (PMID 28754375)
- the compound results in increased positive regulation of cell death, in HL-60 Cells (PMID 28754375)
- Bismuth inhibits the reaction [[INS protein co-treated with Dexamethasone co-treated with the compound co-treated with 1-Methyl-3-isobutylxanthine] results in increased positive regulation of fat cell differentiation], in Adipose Tissue, Mesenchymal Stem Cells (PMID 34560244)
- Cannabidiol analog promotes the reaction [[Dexamethasone co-treated with 1-Methyl-3-isobutylxanthine co-treated with the compound] results in increased positive regulation of fat cell differentiation], in Mesenchymal Stem Cells, Cells, Cultured (PMID 30382123)
- [Dexamethasone co-treated with 1-Methyl-3-isobutylxanthine co-treated with the compound] results in increased positive regulation of fat cell differentiation, in Mesenchymal Stem Cells, Cells, Cultured (PMID 30382123)
- [INS protein co-treated with Dexamethasone co-treated with 1-Methyl-3-isobutylxanthine co-treated with the compound] results in increased positive regulation of fat cell differentiation, in Gingiva, Mesenchymal Stem Cells, Cells, Cultured (PMID 27714895)
- [INS protein co-treated with Dexamethasone co-treated with the compound co-treated with 1-Methyl-3-isobutylxanthine] results in increased positive regulation of fat cell differentiation, in Adipose Tissue, Mesenchymal Stem Cells (PMID 34560244)
- Rosiglitazone promotes the reaction [[Dexamethasone co-treated with 1-Methyl-3-isobutylxanthine co-treated with the compound] results in increased positive regulation of fat cell differentiation], in Mesenchymal Stem Cells (PMID 30382123)
- Cannabidiol analog inhibits the reaction [[Dexamethasone co-treated with 1-Methyl-3-isobutylxanthine co-treated with the compound] results in increased positive regulation of fat cell proliferation], in Mesenchymal Stem Cells, Cells, Cultured (PMID 30382123)
- [Dexamethasone co-treated with 1-Methyl-3-isobutylxanthine co-treated with the compound] results in increased positive regulation of fat cell proliferation, in Mesenchymal Stem Cells, Cells, Cultured (PMID 30382123)
- Bismuth inhibits the reaction [[INS protein co-treated with Dexamethasone co-treated with the compound co-treated with 1-Methyl-3-isobutylxanthine] results in increased positive regulation of lipid storage], in Adipose Tissue, Mesenchymal Stem Cells (PMID 34560244)
- Cannabidiol analog promotes the reaction [[Dexamethasone co-treated with 1-Methyl-3-isobutylxanthine co-treated with the compound] results in increased positive regulation of lipid storage], in Mesenchymal Stem Cells, Cells, Cultured (PMID 30382123)
- [Dexamethasone co-treated with 1-Methyl-3-isobutylxanthine co-treated with the compound] results in increased positive regulation of lipid storage, in Mesenchymal Stem Cells, Cells, Cultured (PMID 30382123)
- [INS protein co-treated with Dexamethasone co-treated with the compound co-treated with 1-Methyl-3-isobutylxanthine] results in increased positive regulation of lipid storage, in Adipose Tissue, Mesenchymal Stem Cells (PMID 34560244)
- the compound inhibits the reaction [[THPO protein co-treated with KITLG protein] results in increased positive regulation of megakaryocyte differentiation], in Fetal Blood, Hematopoietic Stem Cells (PMID 14726416)
- 2-aminoethoxydiphenyl borate inhibits the reaction [the compound results in increased positive regulation of release of sequestered calcium ion into cytosol], in Caco-2 Cells (PMID 23022152)
- Dantrolene inhibits the reaction [the compound results in increased positive regulation of release of sequestered calcium ion into cytosol], in Caco-2 Cells (PMID 23022152)
- the compound results in increased positive regulation of release of sequestered calcium ion into cytosol, in Caco-2 Cells (PMID 23022152)
- Quercetin inhibits the reaction [the compound results in increased positive regulation of release of sequestered calcium ion into cytosol], in Caco-2 Cells (PMID 23022152)
- [Dexamethasone co-treated with Insulin co-treated with the compound co-treated with 1-Methyl-3-isobutylxanthine] results in increased positive regulation of stem cell differentiation, in Dental Pulp, Stem Cells (PMID 34575692)
- [the compound co-treated with Hydrochlorothiazide] results in decreased positive regulation of urine volume, in Urinary Tract (PMID 6588700)
- the compound results in decreased positive regulation of urine volume, in Urinary Tract (PMID 3856211, 6588700)
- the compound inhibits the reaction [[Mustard Gas results in increased prostaglandin biosynthetic process] which results in increased abundance of Dinoprostone], in Epidermis, Keratinocytes, Cell Line (PMID 31048000)
- the compound inhibits the reaction [[lipopolysaccharide, E coli O55-B5 affects prostaglandin metabolic process] which results in increased abundance of Dinoprostone], in Blood (PMID 10027849)
- the compound inhibits the reaction [Tetradecanoylphorbol Acetate results in decreased P-type sodium:potassium-exchanging transporter activity], in Caco-2 Cells (PMID 35946054)
- the compound affects regulation of blood circulation, in Cardiovascular System (PMID 3965332)
- the compound affects regulation of blood pressure, in Cardiovascular System (PMID 6280473)
- the compound affects the reaction [Saralasin results in decreased regulation of blood pressure], in Cardiovascular System (PMID 119300)
- the compound inhibits the reaction [Atenolol results in decreased regulation of blood pressure], in Cardiovascular System (PMID 3429061)
- the compound inhibits the reaction [Enalapril results in decreased regulation of blood pressure], in Cardiovascular System (PMID 12556654, 8557971, 8755685)
- the compound inhibits the reaction [Lisinopril results in decreased regulation of blood pressure], in Cardiovascular System (PMID 12011663)
- the compound inhibits the reaction [Losartan results in decreased regulation of blood pressure], in Cardiovascular System (PMID 10988282)
- the compound inhibits the reaction [Nitrendipine results in decreased regulation of blood pressure], in Cardiovascular System (PMID 8535553)
- the compound inhibits the reaction [Oxprenolol results in decreased regulation of blood pressure], in Cardiovascular System (PMID 7049707)
- the compound inhibits the reaction [Valsartan results in decreased regulation of blood pressure], in Cardiovascular System (PMID 12011663)
- the compound results in increased regulation of blood pressure, in Cardiovascular System (PMID 3038419, 6498036, 6614039)
- 2-aminoethoxydiphenyl borate inhibits the reaction [the compound results in increased release of cytochrome c from mitochondria], in Caco-2 Cells (PMID 23022152)
- Dantrolene inhibits the reaction [the compound results in increased release of cytochrome c from mitochondria], in Caco-2 Cells (PMID 23022152)
- the compound results in increased release of cytochrome c from mitochondria, in Caco-2 Cells (PMID 23022152)
- the compound inhibits the reaction [Enalapril results in increased renal sodium excretion], in Kidney (PMID 9853274)
- the compound inhibits the reaction [Furosemide results in increased renal sodium excretion], in Urine (PMID 844248)
- the compound inhibits the reaction [Furosemide results in increased renal sodium excretion], in Kidney (PMID 2596536)
- the compound inhibits the reaction [IL1B protein results in increased renal sodium excretion], in Urinary Tract (PMID 3136271)
- the compound inhibits the reaction [Valsartan results in increased renal sodium excretion], in Kidney (PMID 9853274)
- the compound results in decreased renal sodium excretion, in Urinary Tract (PMID 16303714)
- the compound affects response to oxidative stress, in Caco-2 Cells (PMID 23668856)
- the compound results in increased response to oxidative stress, in Colon, Cell Line, Tumor (PMID 19148790)
- the compound results in increased vasoconstriction, in Forearm, Blood Vessels (PMID 6498036)
- the compound promotes the reaction [Acetylcholine results in increased vasodilation], in Forearm, Blood Vessels (PMID 9052889)
- the compound promotes the reaction [Sevoflurane results in increased vasodilation], in Arteries (PMID 18635485)

Compound: Indomethacin (MeSH D007213)
